System for signal integration in the intracellular and intercellular Notch1 signaling pathway
Glioma cell fate decisions mediated by Dll1-Jag1-Fringe in Notch1 signaling pathway. Xiaofei Shi, et al. BMC Syst Biol. 2017;11(Suppl 4):84. PMC5615248, F1

System for signal integration in the intracellular and intercellular Notch1 signaling pathway. Notch1, the transmembrane receptor of one cell, binds to Dll1 or Jag1, the transmembrane ligands belonging to the neighboring cell. This trans-interaction leads to the cleavage and release of NICD that regulates the production of the two ligands asymmetrically, i.e., it inhibits Dll1 but activates Jag1. Interaction between Notch1 receptor and ligands (Dll1 or Jag1) of the same cell (cis-interaction) leads to the degradation of both the receptor and the ligands. Glycosylation of Notch1 by Fringe modifies Notch1 to have a higher affinity for binding to Dll1 and a lower affinity for binding to Jag1

Text mining of the figure suggests these Homo sapiens genes: NOTCH1, JAG1, SPON2
